Differentially Active and Conserved Neural Enhancers Define Two Forms of Adaptive Noncoding Evolution in Humans
Differentially Active and Conserved Neural Enhancers Define Two Forms of Adaptive Noncoding Evolution in Humans. Jason Pizzollo, et al. Genome Biol Evol. 2022 Aug;14(8):evac108. PMC9348619, F6

Genes modulating canonical Wnt signaling associated with selection and DE CREs. CREs were associated with genes if they occur within 500 kb of TSSs. Genes associated with selection CREs have square outlines. Genes associated with CREs that are DE between orthologs have red (higher in human) or blue (higher in chimpanzee) fill. Genes associated with CREs that are DE between cell types are marked with horizontal (higher in NPC) or vertical (higher in neuron) stripes, and stripe colors indicate if the human (stripes) or chimpanzee (stripes) CRE was DE. The selection and DE profiles of CREs associated with paralogous genes are combined for each gene in the pathway but are separately defined in . Genes with circular outlines and white color are not associated with CREs in our assay but are included to inform about relevant interactions.

Automatic matches of the figure's words to Homo sapiens gene names (unchecked): CER1, SFRP2, ADGRA2, DRAXIN, GPC3, GNAQ, CSNK1E, STK4, DDX3X, GSKIP, CTNNB1, GSK3B, PSEN1, APC, PPP2CB, SIAH1, TBL1X, SKP1, GPRC5B, FAM53B, RAPGEF1, SOX7, SOX4, KLF4, JADE1, JRK, CTBP2, TLE3, TLE4, PYGO1, UBR5, BCL9L, NLK, MAP3K7, MYC, PPARD
Automatic matches of the figure's words to Mus musculus gene names (unchecked): Cer1, Sfrp2, Adgra2, Draxin, Gpc3, Gnaq, Csnk1e, Stk4, Ddx3x, Gskip, Ctnnb1, Gsk3b, Psen1, Apc, Ppp2cb, Tbl1x, Skp1, Gprc5b, Fam53b, Rapgef1, Sox7, Sox4, Klf4, Jade1, Jrk, Ctbp2, Tle3, Tle4, Pygo1, Ubr5, Bcl9l, Nlk, Map3k7, Myc, Ppard
